# The Neurotransmitter Receptor, Cys loop, Ligand-gated Ion Channel (LIC) Family (TC 1.A.9) (part 2 of 2)

Transporter Classification Database family. Class 1: Channels/Pores; subclass 1.A: α-Type Channels.

γ2 and δ subunits share approximately 35% sequence identity with α and β subunits and form functional GABA-gated chloride channels when expressed alone in vitro. The γ2 subunit is the rat homologue of the human γ2 subunit shown to be important for benzodiazepine pharmacology (Shivers et al., 1989). Functional GABA receptors mediating Cl- uptake in a picrotoxin-sensitive process (α5, β1, γ1) have been identified and shown to be functional in renal proximal tubular cells (Sarang et al., 2008).

A novel type of GABA receptor has been characterized (Beg and Jorgensen, 2003). It is an excitatory GABA gated cation channel (TC #1.A.9.7.1). This channel is the EXP-1 receptor of the nematode, C. elegans. It is as divergent in sequence from the A and C class anion selective GABA receptors as it is from the other ligand-gated ion channel proteins in TCDB. It therefore represents a new subfamily in the LIC family. Inhibitory glycine receptors (GlyR) mediate Cl- influx and bind strychnine with nanomolar affinity. They are present in various nervous tissues (spinal cord, brain stem, caudal brain and retina (Cascio, 2004). Reduced activities of mutants often results in channelopathies involving muscle tone regulation including human startle disease (hyperekplexia). There are multiple subunit subtypes in humans (α1, α2, α3, α4 and β subunits) (Cascio, 2004)). Alternative splicing also occurs. In adults, the most common pentameric form consists of α1and β subunits. The M2α-helix region peptide of α1 GlyR in lipid vesicles forms chloride-conducting pores, and sympathetic M2-based peptides form Cl- channels in cell membranes (Mitchell et al., 2000).

There are seven classes of serotonin (5 hydroxytryptamine (5HT) receptors, six of which are G-protein linked, plus one of which is a homo- or heteropentameric ligand gated non-specific cation channel (TC #1.A.9.2.1 and 2) of the LIC family (Reeves and Lummis, 2002). Anion selective serotonin receptors may be present in C. elegans (TC #1.A.9.6.1). As for other LIC family members, four transmembrane hydrophobic segments (TMSs) (M1-M4) are predicted by hydropathy analysis.

The neurotransmitter serotonin [5-hydroxytryptamine (5-HT)] mediates rapid excitatory responses in peripheral and central neurons by activating ligand-gated ion channels (5-HT3 receptors). These receptors are expressed in a variety of peripheral ganglia, where they are thought to modulate responses to pain, and to control reflexes of the enteric and cardiovascular systems. In the central nervous system, 5-HT3 receptors have been implicated in the control of emesis, and antagonists of 5-HT3 receptors have found clinical use for suppression of the nausea that accompanies postoperative recovery and many cancer therapies. Most families of ligand-gated ion channels are composed of multiple subunit types that assemble in alternative combinations to achieve functional diversity (Hanna et al., 2000).

Recombinant expression of 5-HT3A subunits alone yields functional 5-HT3receptors, but, heteromeric assemblies of the human 5-HT3A and 5-HT3B subunits more closely resemble native 5-HT3 receptors of rodent ganglia with respect to their single-channel conductance and permeability to Ca2+ ions. Consequently, it is likely that rodent ganglia normally express heteromeric 5-HT3 receptors. However, the 5-HT3 receptors of different species display several distinctive properties, particularly with respect to their pharmacological profiles (Hanna et al., 2000).

The channel protein complexes of the LIC family preferentially transport cations or anions depending on the channel (e.g., the acetylcholine and serotonin receptors are cation-selective while glycine receptors are anion-selective). α1β heteromeric receptors are likely to be the predominant synaptic form of glycine receptors in adult mammals. (Burzomato et al., 2004). Glycine binding increases Cl-conductance producing superpolarization and inhibition of neuronal firing. Gephyrin (Q9NQX3) anchors glycine receptors to subsynaptic microtubules. In the case of Cys-loop receptor channels such as the AcChR α7 subunit, five short stretches of amino acids, one per subunit, link the extracellular and transmembrane domains in such a way that the ion permeability of the latter and the affinity for neurotransmitters of the former become tied to each other. Godellas et al. 2024 determined the molecular bases of this interdependence through the characterization of total loss-of-current mutations at the interface between domains. Domain-domain proximity plays a critical role inasmuch as inserting a single residue in each linker rendered the two domains independent of each other (Godellas et al. 2024).

Several homologous bacterial LIC family members have been identified (eg, 1.A.9.8-9). Hilf and Dutzler (2008) have presented X-ray structures of a pentameric ligand-gated ion channel from the bacterium Erwinia chrysanthemi at 3.3 A resolution. This high resolution structure provides a model system for the investigation of the general mechanisms of ion permeation and gating within the LIC family.

Pentameric ligand-gated ion channels (LGICs) are fast-gating receptors, represented by cationic nicotinic acetylcholine (nAChR) and serotonin (5HT3R) receptors, and by anionic GABA and glycine (GlyR) receptors. Because of a highly conserved sequence of 13 amino acids flanked by two canonical cysteine residues shared by all members of the family, these receptors are also known as the Cys-loop family. These receptors are allosteric transmembrane proteins made of five identical or non-identical subunits arranged (pseudo) symmetrically around a central ion pore in the membrane. In nAChR, upon ACh binding, the receptor interconverts into discrete allosteric states, with each state corresponding to a different physiological state: resting (closed), active (open), and desensitized (closed) (Grutter et al. 2006). The intracellular domain of homomeric glycine receptors modulates agonist efficacy (Ivica et al. 2020).

The inhibitory glycine receptor is a ligand-gated ion channel with a pentameric assembly from ligand binding alpha and structural beta subunits. In addition to alpha subunit gene variants (alpha1-alpha4) and developmental alterations in subunit composition of the receptor protein complex, alternative splicing of both alpha and beta subunits has been found to contribute to glycine receptor heterogeneity (Oertel et al. 2007).

Ca2+ permeability is determined by charged amino acids at the extracellular end of the M2 transmembrane domain, which could form a ring of amino acids at the outer end of the cation channel. Alpha4, alpha5, and beta3 subunits all have a homologous glutamate in M2 that contributes to high Ca2+ permeability, whereas beta2 has a lysine at this position. Subunit combinations or single amino acids changes at this ring that have all negative charges or a mixture of positively and negatively charged amino acids are permeable to Ca2+. All positive charges in the ring prevent Ca2+ permeability. Increasing the proportion of negative charges is associated with increasing permeability to Ca2+ (Tapia et al. 2007).

Hibbs and Gouaux (2011) presented the three-dimensional structure of an inhibitory anion-selective Cys-loop receptor, the homopentameric Caenorhabditis elegans glutamate-gated chloride channel α (GluCl), at 3.3 Å resolution. The structures were determined with the allosteric agonist ivermectin (PDB#3RIF), the neurotransmitter L-glutamate and the open-channel blocker picrotoxin. Ivermectin, used to treat river blindness, binds in the transmembrane domain of the receptor and stabilizes an open-pore conformation. Glutamate binds in the classical agonist site at subunit interfaces, and picrotoxin directly occludes the pore near its cytosolic base. GluCl provides a framework for understanding mechanisms of fast inhibitory neurotransmission and allosteric modulation of Cys-loop receptors in general.

Cys loop, glutamate, and P2X receptors are ligand-gated ion channels (LGICs) with 5, 4, and 3 protomers, respectively. Agonists and competitive antagonists apparently induce opposite motions of the binding pocket (Du et al., 2012). Agonists, usually small, induce closure of the binding pocket, leading to opening of the channel pore, whereas antagonists, usually large, induce opening of the binding pocket, thereby stabilizing the closed pore.

Using crosstalk between the nicotinic acetylcholine receptor (nAChR) and its lipid microenvironment, structural motifs that are conserved within the nAChR family, contemporary eukaryotic members of the pentameric ligand-gated ion channel (pLGIC) superfamily, and also bacterial homologues have been analyzed. The evolutionarily conserved design is manifested in: 1) the concentric three-ring architecture of the transmembrane region, 2) the occurrence in this region of distinct lipid consensus motifs in prokaryotic and eukaryotic pLGIC and 3) the key participation of the outer TMS4 ring in conveying the influence of the lipid membrane environment to the middle TMS1-TMS3 ring and this, in turn, to the inner TMS2 channel-lining ring, which determines ion selectivity.

LICs or pLGICs have the same overall structure but with different combinations of agonist specificities and permeant ion charge selectivities. Three distantly related cation-selective members, the mouse muscle nicotinic acetylcholine receptor (nAChR), and the bacterial GLIC and ELIC channels, have differing sensitivities to TMA+ and TEA+ which block the nAChR and GLIC but not ELIC at low concentrations which transports both cations. Lidocaine binding speeds up the current-decay time courses of nAChR and GLIC in the presence of saturating concentrations of agonists, but its binding to ELIC slows this time course. Thus, one can not generalize results obtained with one channel to others (Gonzalez-Gutierrez and Grosman 2015).

Acetylcholine binds in the nAChR extracellular domain at the interface between two subunits and a large number of nAChR-selective ligands, including agonists and competitive antagonists, that bind at the same site are known. More recently, ligands that modulate nAChR function by binding to sites located in the transmembrane domain have been studied. These include positive allosteric modulators (PAMs), negative allosteric modulators (NAMs), silent allosteric modulators (SAMs) and compounds that are able to activate nAChRs via an allosteric binding site (allosteric agonists) (Chatzidaki and Millar 2015).

The amine-gated Erwinia chrysanthemi LIC is activated by primary amines, while the transmembrane domain of the Gloeobacter violaceus LIC is activated by protons. Schmandt et al. 2015 found that a chimera was independently gated by primary amines and by protons. The crystal structure of the chimera in its resting state, at pH 7.0 and in the absence of primary amines revealed a closed-pore conformation and an C-terminal domain that is twisted with respect to the transmembrane region. Amine- and pH-induced conformational changes showed that the chimera exhibits a dual mode of gating that preserves the distinct conformational changes of the parent channels.

Cys-loop receptors have structural elements that are well conserved with a large extracellular domain (ECD) harboring an alpha-helix and 10 beta-sheets. Following the ECD, four transmembrane domains (TMD) are connected by intracellular and extracellular loop structures (Langlhofer and Villmann 2016). Except the TMS 3-4 loop, their lengths are only 7-14 residues. The TMS 3-4 loop forms the largest part of the intracellular domain (ICD) and exhibits the most variable region between all of these homologous receptors. The ICD is defined by the TMS 3-4 loop together with the TMS 1-2 loop preceding the ion channel pore (Langlhofer and Villmann 2016). Crystallization has revealed structures for some members of the CLR family, but to allow crystallization, the intracellular loop was usually replaced by a short linker present in prokaryotic CLRs, so their structures as not known. Nevertheless, this intracellular loop appears to function in desensitization, modulation of channel physiology by pharmacological substances, and posttranslational modifications. Motifs important for trafficking are therein, and the ICD interacts with scaffold proteins enabling inhibitory synapse formation (Langlhofer and Villmann 2016).

Ivermectin (IVM) is a widely used antiparasitic drug in humans and pets which activates glutamate-gated Cl- channels in parasites. It is known that IVM binds to the transmembrane domains of several ligand-gated channels, such as Cys-loop receptors and P2X receptors. Chen et al. 2017 found that the G-protein-gated inwardly rectifying K+ (GIRK) channel is also activated by IVM directly.

Neurosteroids are endogenous sterols that potentiate or inhibit pentameric ligand gated ion channels and can be effective anesthetics, analgesics, or anti-epileptic drugs. The complex effects of neurosteroids suggest the presence of multiple binding sites in these receptors. This has been demonstrated using GLIC (TC# 1.A.9.8.1) as the target channel protein (Cheng et al. 2018).

GABA(A) receptors are ligand-gated ion channels consisting of five subunits from eight subfamilies, each assembled in four hydrophobic transmembrane domains. This pentameric structure not only allows different receptor binding sites, but also various types of ligands, such as orthosteric agonists and antagonists, positive and negative allosteric modulators, and second-order modulators and non-competitive channel blockers. There are both synthetic and natural GABA(A)-receptor modulators. Çiçek 2018 reviewed natural GABA(A)-receptor modulators and discussed their structure-activity relationships.

Cell surface expression of type-A GABA receptors (GABAARs) is a critical determinant of the efficacyfor inhibitory neurotransmission. Pentameric GABAARs are assembled from a large pool of subunits according to precise co-assembly rules that limit the extent of receptor structural diversity. These rules ensure that particular subunits, such as rho1 and beta3, form functional cell surface ion channels when expressed alone in heterologous systems, whereas other brain-abundant subunits, such as alpha and gamma, are retained within intracellular compartments. Normally, surface expression of alpha and gamma subunits requires co-assembly with beta subunits via interactions between their N-terminal sequences in the endoplasmic reticulum. Hannan and Smart 2018 identified two residues in the transmembrane domains of alpha and gamma subunits, which, when substituted for their rho1 counterparts, permit cell surface expression as homomers. Consistent with this, substitution of the rho1 transmembrane residues for the alpha-subunit equivalents reduced surface expression and altered channel gating, highlighting their importance for GABAAR trafficking and signaling. Although not ligand-gated, alpha and gamma homomeric ion channels were functional at the cell surface (Hannan and Smart 2018).

The protein has two cholesterol binding sites: an intersubunit site between TM3 and TM1 of adjacent subunits and an intrasubunit site between TM1 and TM4. In both sites, cholesterol is oriented such that the 3OH group points toward the center of the transmembrane domains rather than toward either the cytosolic or extracellular surfaces(Budelier et al. 2019). Allopregnanolone, a neurosteroid that allosterically modulates pLGICs, binds to the same binding pockets although the binding orientations of the two ligands were different, with the 3OH group of allopregnanolone pointing to the intra- and extracellular termini of the TMSs rather than to their centers. Cholesterol increases, whereas allopregnanolone decreases the thermal stability of GLIC. Thus, cholesterol and neurosteroids bind to common hydrophobic pockets in GLIC, but their effects depend on the orientation and specific molecular interactions unique to each sterol. I

Ionized side chains - whether pore-facing or buried - in the first α-helical turn of the second TMS determines charge discrimination in the substrate ion. However, electrostatics of backbone atoms are not critically involved. On the basis of electrophysiological observations, not only the sign of charged side chains but also their conformations seem to be crucial determinants of cation-anion selectivity. Thus, side-chain conformation is important for charge selectivity in Cys-loop receptors (Harpole and Grosman 2019).

At nM concentration, APPsα is an allosteric activator of α7-nAChR, mediated by C-terminal 16 amino acids (CTα16) (Korte 2019). At µM concentrations, Rice et al. 2019 identified the GABABR1a as a target of APPsα, binding the sushi 1 domain via a 17–amino acid sequence (17-mer). These receptors activate opposing downstream cascades.

CLIC from a Desulfofustis deltaproteobacterium (TC# 1.A.9.9.3), the x-ray structure of which has been determined, includes a periplasmic NTD fused to the conventional ligand-binding domain (LBD) (Hu et al. 2020). The NTD consists of two jelly-roll domains interacting across each subunit interface. Binding of Ca2+ at the LBD subunit interface is associated with a closed transmembrane pore, with resolved monovalent cations intracellular to the hydrophobic gate. Accordingly, DeCLIC-injected oocytes conducted currents only upon depletion of extracellular Ca2+. DeCLIC crystallized in the absence of Ca2+ with a wide-open pore and remodeled periplasmic domains, including increased contacts between the NTD and classic LBD agonist-binding sites. Functional, structural, and dynamical properties of DeCLIC paralleled those of sTeLIC, a pLGIC from another symbiotic prokaryote. Based on these DeCLIC structures, the previous structure of bacterial ELIC (the first high-resolution structure of a pLGIC) should be reclassified as a 'locally closed' conformation. Structures of DeCLIC in multiple conformations illustrate dramatic conformational state transitions and diverse regulatory mechanisms available to ion channels in pLGICs, particularly involving Ca2+ modulation and periplasmic NTDs (Hu et al. 2020).

Most general anaesthetics and classical benzodiazepine drugs act through positive modulation of gamma-aminobutyric acid type A (GABAA) receptors to dampen neuronal activity in the brain. Kim et al. 2020 presented cryo-EM structures of GABAA receptors bound to intravenous anaesthetics, benzodiazepines and inhibitory modulators in a lipidic environment. Structures of GABAA receptors in complex with the anaesthetics, phenobarbital, etomidate and propofol, reveal both distinct and common transmembrane binding sites, which are shared in part by the benzodiazepine drug diazepam. Structures in which GABAA receptors are bound by benzodiazepine-site ligands identify an additional membrane binding site for diazepam and suggest an allosteric mechanism for anaesthetic reversal by flumazenil (Kim et al. 2020).

GABAA receptors are a major contributor to fast inhibitory neurotransmission in the brain. These receptors are activated upon binding the transmitter GABA or allosteric agonists including a number of GABAergic anesthetics and neurosteroids. Functional receptors can be formed by various combinations of the nineteen GABAA subunits cloned to date. GABAA receptors containing the epsilon subunit exhibit a degree of constitutive activity. Germann et al. 2022 have characterized the functional properties of the rat α1β2ε GABAA receptor which exhibits a higher level of constitutive activity than typical of GABAA receptors, but it is inefficaciously activated by the transmitter and the allosteric agonists propofol, pentobarbital, and allopregnanolone.

The reaction catalyzed by LIC family members is:

ions (in) ↔ ions (out)